Organism: Tolumonas auensis (strain DSM 9187 / NBRC 110442 / TA 4)

Sub-pathway: malonyl-CoA from acetyl-CoA
Step 1 of 1: Acetyl-coenzyme A carboxylase carboxyl transferase subunit alpha, gene accA (Tola_2095), UniProt C4L848, EC 2.1.3.15
  N(6)-carboxybiotinyl-L-lysyl-[protein] + acetyl-CoA = N(6)-biotinyl-L-lysyl-[protein] + malonyl-CoA [RHEA:54728]
  Location: Cytoplasm
  Function: Component of the acetyl coenzyme A carboxylase (ACC) complex. First, biotin carboxylase catalyzes the carboxylation of biotin on its carrier protein (BCCP) and then the CO(2) group is transferred by the carboxyltransferase to acetyl-CoA to form malonyl-CoA.
  Evidence for the pathway: by sequence model

Pathway: malonyl-CoA biosynthesis (lipid metabolism) in Tolumonas auensis (strain DSM 9187 / NBRC 110442 / TA 4).
